Regulated entity: ZNT5-ZNT6 proton-coupled zinc antiporter complex
Type: complex
Organism: Homo sapiens
Identifier: SIGNOR-C683
Members: SLC30A6, SLC30A5

Curated causal relations that act on it:
1. SLC30A5 (Proton-coupled zinc antiporter SLC30A5) is a component of ZNT5-ZNT6 proton-coupled zinc antiporter complex (complex).
  Evidence (PMID 29048339; Homo sapiens): ZNT transporters function as zinc/proton exchangers [19,20], and can form homodimers or heterodimers. This review outlines the functions of ZNT and ZIP transporters in the regulation and function of secretory pathways, in particular, the early secretory pathway, focusing on several recent aspects of the molecular processes underlying the ER stress response, as well as the activation of zinc-requiring ectoenzymes. Zinc transporters also play important roles in secretory granules/vesicles that contain high amounts of zinc, such as insulin granules, synaptic vesicles, and secretory vesicles involved in milk secretion
2. SLC30A6 (Zinc transporter 6) is a component of ZNT5-ZNT6 proton-coupled zinc antiporter complex (complex).
  Evidence (PMID 29048339; Homo sapiens): ZNT transporters function as zinc/proton exchangers [19,20], and can form homodimers or heterodimers. This review outlines the functions of ZNT and ZIP transporters in the regulation and function of secretory pathways, in particular, the early secretory pathway, focusing on several recent aspects of the molecular processes underlying the ER stress response, as well as the activation of zinc-requiring ectoenzymes. Zinc transporters also play important roles in secretory granules/vesicles that contain high amounts of zinc, such as insulin granules, synaptic vesicles, and secretory vesicles involved in milk secretion